A compound

[Properties]
* Formula: C16H30N4O9
* Exact mass: 422.2013
* Mol weight: 422.43

[Pathways]
* Biosynthesis of various siderophores (map00975)
* Metabolic pathways (map01100)
* Biosynthesis of secondary metabolites (map01110)

[Modules]
* Alcaligin biosynthesis, putrescine => alcaligin (M01056)

Name of this compound: Pre-alcaligin
KEGG compound C23105

[Cross-references]
* PubChem: 520621147
